Organism: Mus musculus

Receptors in cell-cell communication lists:
1. Lrp2 (Low-density lipoprotein receptor-related protein 2): listed by Cain 2020, CellTalkDB, ConnectomeDB2025, LIANA mouse consensus, Skelly 2018; inferred from the human pair; PMID 28351841, 8710919
2. Cnr1 (Cannabinoid receptor 1): listed by Cain 2020, LIANA mouse consensus, OmniPath ligrecextra, Skelly 2018; PMID 32196115
3. Cd320 (CD320 antigen): listed by ConnectomeDB2025; inferred from the human pair; PMID 27411955

Ligand: Tcn2
Protein name: Transcobalamin-2